Organism: Homo sapiens

Regulation collected from pathway and interaction resources:
- MAPK8 (Mitogen-activated protein kinase 8) activates [this gene product] [BEL-Large-Corpus, HPRD, PhosphoNetworks, PhosphoSite, SIGNOR, iPTMnet, phosphoELM; PMID 14970211, 9109675, 15212693]
- CDK1 (Cyclin-dependent kinase 1) activates [this gene product] [ELM, HPRD, HPRD-phos, PhosphoPoint, PhosphoSite, SIGNOR, Wang, iPTMnet, phosphoELM; PMID 9109675, 14970211]
- AKT1 (RAC-alpha serine/threonine-protein kinase) acts on [this gene product] [HPRD, PhosphoPoint; PMID 10490823]
- APP (Amyloid-beta precursor protein) acts on [this gene product] [CellTalkDB; PMID 19126676]
- HLA-A (HLA class I histocompatibility antigen, A alpha chain) acts on [this gene product] [CellTalkDB, Cellinker, Fantom5, HPRD, Ramilowski2015, connectomeDB2020, iTALK; PMID 19184004]
- PCSK9 (Proprotein convertase subtilisin/kexin type 9) acts on [this gene product] [CellTalkDB; PMID 28495363]
- PRKCA (Protein kinase C alpha type) acts on [this gene product] [HPRD, HPRD-phos, PhosphoPoint, PhosphoSite, SIGNOR, iPTMnet, phosphoELM; PMID 9109675]
- Signalling regulators without a cited paper, each activates [this gene product]: BACE1, BACE2, SERPINA3 [Wang]
- Signalling regulators without a cited paper, each acts on [this gene product]: MAPK10, MAPK9 [HPRD, PhosphoSite, iPTMnet, phosphoELM]; PRKCB, PRKCD, PRKCE, PRKCG [HPRD, PhosphoSite, phosphoELM]
- AR (Androgen receptor) regulates transcription of [this gene product] [HTRIdb; PMID 20610535]
- Phosphorylation at Thr723 by PRKCA [HPRD, KEA, PhosphoSite, SIGNOR, phosphoELM; PMID 9109675]; PRKCB [HPRD, PhosphoSite, phosphoELM]; PRKCG [HPRD, PhosphoSite, phosphoELM]; PRKCD [HPRD, PhosphoSite, phosphoELM]; PRKCE [HPRD, PhosphoSite, phosphoELM]
- Phosphorylation at Thr736 by MAPK8 [BEL-Large-Corpus, HPRD, KEA, PhosphoSite, SIGNOR, phosphoELM; PMID 14970211, 9109675, 15212693]; CDK1 [HPRD, KEA, PhosphoSite, SIGNOR, phosphoELM; PMID 9109675, 14970211]; MAPK9 [HPRD, PhosphoSite, phosphoELM]; MAPK10 [HPRD, PhosphoSite, phosphoELM]
- Binding partners, no direction known: APBA3 [HINT, IntAct; PMID 26948053, 33961781]; APBB1 [HINT, HPRD, Lit-BM-17, SPIKE; PMID 10081969, 33961781, 9461550, 8894693, 8855266, 17145710]; APBB2 [HINT, HPRD, IntAct, SPIKE; PMID 33961781, 8855266, 16189514]; APBB3 [HINT, HPRD, Lit-BM-17, SPIKE; PMID 10081969, 33961781, 9461550, 16189514]; [this gene product] [HINT, HPRD; PMID 16193067, 27810896, 30608876, 8894693]; JUN [HINT, Lit-BM-17, SPIKE; PMID 20195357, 20936779]; PRNP [HPRD, SPIKE; PMID 15146195, 16713569]; PRNP [HPRD, SPIKE; PMID 15146195, 16713569]

Intercellular roles and location: adhesion, cell adhesion, cell surface, cell surface ligand, extracellular, intracellular, ligand, plasma membrane, plasma membrane transmembrane, receptor, transmembrane, transmembrane predicted
NetPath pathways: Epidermal growth factor receptor (EGFR)

Target: APLP2
Identifier: Q06481
Protein name: Amyloid beta precursor like protein 2